References for The MARCH Ubiquitin Ligase (MARCH) Family (TC 8.A.159)
============================================================

Bartee, E., M. Mansouri, B.T. Hovey Nerenberg, K. Gouveia, and K. Früh. (2004). Downregulation of major histocompatibility complex class I by human ubiquitin ligases related to viral immune evasion proteins. J. Virol. 78: 1109-1120.
Botsch, J.J., R. Junker, M. Sorgenfrei, P.P. Ogger, L. Stier, S. von Gronau, P.J. Murray, M.A. Seeger, B.A. Schulman, and B. Bräuning. (2024). Doa10/MARCH6 architecture interconnects E3 ligase activity with lipid-binding transmembrane channel to regulate SQLE. Nat Commun 15: 410.
De Gassart, A., V. Camosseto, J. Thibodeau, M. Ceppi, N. Catalan, P. Pierre, and E. Gatti. (2008). MHC class II stabilization at the surface of human dendritic cells is the result of maturation-dependent MARCH I down-regulation. Proc. Natl. Acad. Sci. USA 105: 3491-3496.
Hassink, G., M. Kikkert, S. van Voorden, S.J. Lee, R. Spaapen, T. van Laar, C.S. Coleman, E. Bartee, K. Früh, V. Chau, and E. Wiertz. (2005). TEB4 is a C4HC3 RING finger-containing ubiquitin ligase of the endoplasmic reticulum. Biochem. J. 388: 647-655.
Lapaque, N., M. Jahnke, J. Trowsdale, and A.P. Kelly. (2009). The HLA-DRalpha chain is modified by polyubiquitination. J. Biol. Chem. 284: 7007-7016.
Nakamura, N., H. Fukuda, A. Kato, and S. Hirose. (2005). MARCH-II is a syntaxin-6-binding protein involved in endosomal trafficking. Mol. Biol. Cell 16: 1696-1710.
Trenker, R., X. Wu, J.V. Nguyen, S. Wilcox, A.F. Rubin, M.E. Call, and M.J. Call. (2021). Human and viral membrane-associated E3 ubiquitin ligases MARCH1 and MIR2 recognize different features of CD86 to downregulate surface expression. J. Biol. Chem. 297: 100900.
Zavacki, A.M., R. Arrojo E Drigo, B.C. Freitas, M. Chung, J.W. Harney, P. Egri, G. Wittmann, C. Fekete, B. Gereben, and A.C. Bianco. (2009). The E3 ubiquitin ligase TEB4 mediates degradation of type 2 iodothyronine deiodinase. Mol. Cell Biol. 29: 5339-5347.
Zelcer, N., L.J. Sharpe, A. Loregger, I. Kristiana, E.C. Cook, L. Phan, J. Stevenson, and A.J. Brown. (2014). The E3 ubiquitin ligase MARCH6 degrades squalene monooxygenase and affects 3-hydroxy-3-methyl-glutaryl coenzyme A reductase and the cholesterol synthesis pathway. Mol. Cell Biol. 34: 1262-1270.
Zheng, C. (2021). The emerging roles of the MARCH ligases in antiviral innate immunity. Int J Biol Macromol 171: 423-427. [Epub: Ahead of Print]